Organism: Homo sapiens
Source: DisGeNet, disease

Members (5):
ABAT, ATXN7, CHRNB2, PMP22, TTPA

Category: Hyporeflexia